Regulated entity: GUCY1A3-B2
Type: complex
Organism: Homo sapiens
Identifier: SIGNOR-C139
Members: GUCY1B2, GUCY1A1

Curated causal relations that act on it:
nitric oxide (small molecule) up-regulates the activity of GUCY1A3-B2 (complex) by chemical activation.
  Evidence (PMID 15036565; Homo sapiens): One of the most biologically relevant actions of NO is its binding to the heme moiety in the heterodimeric enzyme, soluble guanylyl cyclase (sGC). Activation of sGC by NO results in the production of the second messenger molecule, 3′,5′-cyclic guanosine monophosphate (cGMP)

GUCY1A1 (Guanylate cyclase soluble subunit alpha-1) is a component of GUCY1A3-B2 (complex).
  Evidence (PMID 10977868; Homo sapiens): This enzyme is a heterodimeric protein consisting of - and ²-subunits, and expression of both subunits is required for catalytic activity

GUCY1B2 (Putative guanylate cyclase soluble subunit beta-2) is a component of GUCY1A3-B2 (complex).
  Evidence (PMID 10977868; Homo sapiens): This enzyme is a heterodimeric protein consisting of - and ²-subunits, and expression of both subunits is required for catalytic activity